iCW773R: Nucleotide Salvage Pathway
Organism: Corynebacterium glutamicum ATCC 13032
84 reactions and 34 genes.
The model file names no subsystems; reactions are grouped by the subsystem or pathway that their identifiers have in BiGG, VMH, KEGG or MetaCyc, so a group may be only a fragment of its pathway.

reaction | equation | compartment | EC | gene rule | PMID
3'-nucleotidase (UMP) | 3'-UMP + H2O -> Phosphate + Uridine | cytosol | 3.1.3.6 | - | -
3'-nucleotidase (CMP) | 3'-cmp + H2O -> Cytidine + Phosphate | cytosol | 3.1.3.6 | - | -
cytidine kinase (GTP) | Cytidine + GTP -> CMP + GDP + H+ | cytosol | 2.7.1.213, 2.7.1.48 | - | -
3'-nucleotidase (AMP) | 3'-AMP + H2O -> Adenosine + Phosphate | cytosol | 3.1.3.6 | CGL_RS01710 | -
adenosine kinase | Adenosine + ATP -> ADP + AMP + H+ | cytosol | 2.7.1.20, 2.7.1.74 | CGL_RS02805 | -
3'-nucleotidase (GMP) | 3'-GMP + H2O -> Guanosine + Phosphate | cytosol | 3.1.3.6 | CGL_RS01710 | -
guanosine kinase | ATP + Guanosine -> ADP + GMP + H+ | cytosol | 2.7.1.73 | - | -
guanylate kinase (GMP:ATP) | ATP + GMP <-> ADP + GDP | cytosol | 2.7.4.8 | gmk | -
5'-nucleotidase (GMP) | GMP + H2O -> Guanosine + Phosphate | cytosol | 3.1.3.5 | CGL_RS01710 | -
adenylate kinase | AMP + ATP <-> 2 ADP | cytosol | 2.7.4.3 | CGL_RS02805 | -
adentylate kinase (GTP) | AMP + GTP <-> ADP + GDP | cytosol | 2.7.4.10, 2.7.4.4 | CGL_RS01650 | -
adenylate cyclase | ATP -> cAMP + Diphosphate | cytosol | 4.6.1.1 | Cgl0311 | -
ADPribose diphosphatase | ADPribose + H2O -> AMP + 2 H+ + alpha-D-Ribose 5-phosphate | cytosol | 3.6.1.13 | Cgl1418 | -
AMP nucleosidase | AMP + H2O -> Adenine + alpha-D-Ribose 5-phosphate | cytosol | 3.2.2.4 | Cgl0095 | -
adenine phosphoribosyltransferase | Adenine + 5-Phospho-alpha-D-ribose 1-diphosphate -> AMP + Diphosphate | cytosol | 2.4.2.7 | CGL_RS08260 | -
Ap5A hydrolase | P1,P5-Bis(5'-adenosyl) pentaphosphate + H2O -> ADP + ATP + 2 H+ | cytosol | 3.6.1.61 | Cgl1714 | -
ATP amine hydrolysis (spontaneous) | ATP + H2O + H+ -> ITP + Ammonium | cytosol | 3.5.4.17, 3.5.4.18 | - | -
adentylate kinase (ITP) | AMP + ITP <-> ADP + IDP | cytosol | - | CGL_RS01650 | -
Nucleoside triphosphate pyrophosphorylase (itp) | H2O + ITP -> H+ + IMP + Diphosphate | cytosol | 3.6.1.19 | rdgB | -
5'-nucleotidase (IMP) | H2O + IMP -> Inosine + Phosphate | cytosol | 3.1.3.5 | CGL_RS01710 | -
Inosine hydrolase | H2O + Inosine -> Hypoxanthine + D-Ribose | cytosol | 3.2.2.8 | CGL_RS14120 | -
hypoxanthine phosphoribosyltransferase (Hypoxanthine) | Hypoxanthine + 5-Phospho-alpha-D-ribose 1-diphosphate -> IMP + Diphosphate | cytosol | 2.4.2.8 | tilS or CGL_RS07345 | -
nucleoside-triphosphatase (ITP) | H2O + ITP -> H+ + IDP + Phosphate | cytosol | 3.6.1.15 | - | -
cytidylate kinase (CMP) | ATP + CMP <-> ADP + CDP | cytosol | 2.7.4.14 | Cgl1427 | -
nucleoside-diphosphate kinase (ATP:CDP) | ATP + CDP <-> ADP + CTP | cytosol | 2.7.4.6 | ndk | -
Nucleoside triphosphate pyrophosphorylase (ctp) | CTP + H2O -> CMP + H+ + Diphosphate | cytosol | 3.6.1.19 | rdgB | -
ribonucleoside-triphosphate reductase (CTP) (flavodoxin) | CTP + flavodoxin (reduced) - obsolete -> dCTP + flavodoxin (oxidized) - obsolete + H2O | cytosol | - | Cgl0205 | -
dCTP deaminase | dCTP + H2O + H+ -> dUTP + Ammonium | cytosol | 3.5.4.13 | dcd or Cgl0228 | -
dUTP diphosphatase | dUTP + H2O -> dUMP + H+ + Diphosphate | cytosol | 3.6.1.23 | dut | -
5'-nucleotidase (dUMP) | dUMP + H2O -> Deoxyuridine + Phosphate | cytosol | 3.1.3.5 | CGL_RS01710 | -
deoxyuridine kinase (ATP:Deoxyuridine) | ATP + Deoxyuridine -> ADP + dUMP + H+ | cytosol | 2.7.1.145, 2.7.1.21 | - | -
thymidylate synthase | dUMP + 5,10-Methylenetetrahydrofolate -> 7,8-Dihydrofolate + dTMP | cytosol | 2.1.1.45 | CGL_RS04245 | -
dTMP kinase | ATP + dTMP <-> ADP + dTDP | cytosol | 2.7.4.9 | CGL_RS03750 | -
nucleoside-diphosphate kinase (ATP:dTDP) | ATP + dTDP <-> ADP + dTTP | cytosol | 2.7.4.6 | ndk | -
Nucleoside triphosphate pyrophosphorylase (dttp) | dTTP + H2O -> dTMP + H+ + Diphosphate | cytosol | 3.6.1.19 | rdgB | -
5'-nucleotidase (dTMP) | dTMP + H2O -> Phosphate + Thymidine | cytosol | 3.1.3.5 | CGL_RS01710 | -
uridylate kinase (dUMP) | ATP + dUMP <-> ADP + dUDP | cytosol | 2.7.4.9 | CGL_RS03750 | -
nucleoside-diphosphate kinase (ATP:dUDP) | ATP + dUDP <-> ADP + dUTP | cytosol | 2.7.4.6 | ndk | -
nucleoside-diphosphate kinase (ATP:dCDP) | ATP + dCDP <-> ADP + dCTP | cytosol | 2.7.4.6 | ndk | -
Nucleoside triphosphate pyrophosphorylase (dctp) | dCTP + H2O -> dCMP + H+ + Diphosphate | cytosol | 3.6.1.19 | rdgB | -
cytidylate kinase (dCMP) | ATP + dCMP <-> ADP + dCDP | cytosol | 2.7.4.14 | Cgl1427 | -
5'-nucleotidase (dCMP) | dCMP + H2O -> Deoxycytidine + Phosphate | cytosol | 3.1.3.5 | CGL_RS01710 | -
nucleoside-triphosphatase (CTP) | CTP + H2O -> CDP + H+ + Phosphate | cytosol | 3.6.1.15 | - | -
ribonucleoside-diphosphate reductase (CDP) | CDP + Reduced thioredoxin -> dCDP + H2O + Oxidized thioredoxin | cytosol | 1.17.4.1 | nrdF and Cgl2530 | -
ribonucleoside-diphosphate reductase (CDP) (glutaredoxin) | CDP + glutaredoxin (reduced) -> dCDP + glutaredoxin (oxidized) + H2O | cytosol | - | Cgl2530 | -
Gp4G hydrolase | P1,P4-Bis(5'-guanosyl) tetraphosphate + H2O -> 2 GDP + 2 H+ | cytosol | - | CGL_RS05010 and Cgl1003 | -
GTP amine hydrolysis (spontaneous) | GTP + H2O + H+ -> Ammonium + XTP | cytosol | - | - | -
Nucleoside triphosphate pyrophosphorylase (xtp) | H2O + XTP -> H+ + Diphosphate + Xanthosine 5'-phosphate | cytosol | 3.6.1.19 | rdgB | -
5'-nucleotidase (XMP) | H2O + Xanthosine 5'-phosphate -> Phosphate + Xanthosine | cytosol | 3.1.3.5 | CGL_RS01710 | -
Xanthosine hydrolase | H2O + Xanthosine -> D-Ribose + Xanthine | cytosol | 3.2.2.8 | CGL_RS06950 or Cgl1178 or CGL_RS13915 | -
nucleoside-triphosphatase (XTP) | H2O + XTP -> H+ + Phosphate + XDP | cytosol | 3.6.1.15 | - | -
guanine phosphoribosyltransferase | Guanine + 5-Phospho-alpha-D-ribose 1-diphosphate -> GMP + Diphosphate | cytosol | 2.4.2.8 | hpt | -
nucleoside-diphosphate kinase (ATP:GDP) | ATP + GDP <-> ADP + GTP | cytosol | 2.7.4.6 | ndk | -
nucleoside-diphosphate kinase (ATP:UDP) | ATP + UDP <-> ADP + UTP | cytosol | 2.7.4.6 | ndk | -
ribonucleoside-triphosphate reductase (UTP) (flavodoxin) | flavodoxin (reduced) - obsolete + UTP -> dUTP + flavodoxin (oxidized) - obsolete + H2O | cytosol | - | Cgl0205 | -
Nucleoside triphosphate pyrophosphorylase (utp) | H2O + UTP -> H+ + Diphosphate + UMP | cytosol | 3.6.1.19 | rdgB | -
5'-nucleotidase (UMP) | H2O + UMP -> Phosphate + Uridine | cytosol | 3.1.3.5 | CGL_RS01710 | -
UMP kinase | ATP + UMP <-> ADP + UDP | cytosol | 2.7.4.22 | pyrH | -
nicotinate-nucleotide adenylyltransferase | ATP + H+ + Nicotinate D-ribonucleotide <-> Deamino-NAD+ + Diphosphate | cytosol | 2.7.7.18 | nadD | -
5'-nucleotidase (CMP) | CMP + H2O -> Cytidine + Phosphate | cytosol | 3.1.3.5 | CGL_RS01710 | -
5'-nucleotidase (AMP) | AMP + H2O -> Adenosine + Phosphate | cytosol | 3.1.3.5 | CGL_RS01710 | -
Nucleoside triphosphate pyrophosphorylase (ditp) | dITP + H2O -> dIMP + H+ + Diphosphate | cytosol | 3.6.1.19 | rdgB | -
5'-nucleotidase (dIMP) | dIMP + H2O -> Deoxyinosine + Phosphate | cytosol | 3.1.3.5 | CGL_RS01710 | -
Nucleoside triphosphate tripolyhydrolase | GTP + H2O -> Guanosine + Inorganic triphosphate | cytosol | 3.1.5.1 | CGL_RS11270 | -
ribonucleoside-diphosphate reductase (ADP) | ADP + Reduced thioredoxin -> dADP + H2O + Oxidized thioredoxin | cytosol | 1.17.4.1 | nrdF and Cgl2530 | -
nucleoside-diphosphate kinase (ATP:dADP) | ATP + dADP <-> ADP + dATP | cytosol | 2.7.4.6 | ndk | -
Nucleoside triphosphate pyrophosphorylase (datp) | dATP + H2O -> dAMP + H+ + Diphosphate | cytosol | 3.6.1.19 | rdgB | -
5'-nucleotidase (dAMP) | dAMP + H2O -> Deoxyadenosine + Phosphate | cytosol | 3.1.3.5 | CGL_RS01710 | -
ribonucleoside-diphosphate reductase (ADP) (glutaredoxin) | ADP + glutaredoxin (reduced) -> dADP + glutaredoxin (oxidized) + H2O | cytosol | - | Cgl2530 | -
ribonucleoside-diphosphate reductase (GDP) | GDP + Reduced thioredoxin -> dGDP + H2O + Oxidized thioredoxin | cytosol | 1.17.4.1 | nrdF and Cgl2530 | -
deoxyguanylate kinase (dGMP:ATP) | ATP + dGMP <-> ADP + dGDP | cytosol | 2.7.4.8 | gmk | -
nucleoside-diphosphate kinase (ATP:dGDP) | ATP + dGDP <-> ADP + dGTP | cytosol | 2.7.4.6 | ndk | -
Nucleoside triphosphate pyrophosphorylase (dgtp) | dGTP + H2O -> dGMP + H+ + Diphosphate | cytosol | 3.6.1.19 | rdgB | -
5'-nucleotidase (dGMP) | dGMP + H2O -> Deoxyguanosine + Phosphate | cytosol | 3.1.3.5 | CGL_RS01710 | -
Nucleoside triphosphate tripolyhydrolase | dGTP + H2O -> Deoxyguanosine + Inorganic triphosphate | cytosol | 3.1.5.1 | CGL_RS11270 | -
ribonucleoside-diphosphate reductase (GDP) (glutaredoxin) | GDP + glutaredoxin (reduced) -> dGDP + glutaredoxin (oxidized) + H2O | cytosol | - | Cgl2530 | -
ribonucleoside-diphosphate reductase (UDP) | Reduced thioredoxin + UDP -> dUDP + H2O + Oxidized thioredoxin | cytosol | 1.17.4.1 | nrdF and Cgl2530 | -
ribonucleoside-diphosphate reductase (UDP) (glutaredoxin) | glutaredoxin (reduced) + UDP -> dUDP + glutaredoxin (oxidized) + H2O | cytosol | - | Cgl2530 | -
ribonucleoside-triphosphate reductase (GTP) (flavodoxin) | flavodoxin (reduced) - obsolete + GTP -> dGTP + flavodoxin (oxidized) - obsolete + H2O | cytosol | - | Cgl0205 | -
uracil phosphoribosyltransferase | 5-Phospho-alpha-D-ribose 1-diphosphate + Uracil -> Diphosphate + UMP | cytosol | 2.4.2.9 | upp or pyrR | -
nucleoside-triphosphatase (dITP) | dITP + H2O -> DIDP + H+ + Phosphate | cytosol | 3.6.1.15 | - | -
nucleoside-triphosphatase (GTP) | GTP + H2O -> GDP + H+ + Phosphate | cytosol | 3.6.1.15 | - | -
Nucleoside triphosphate pyrophosphorylase (gtp) | GTP + H2O -> GMP + H+ + Diphosphate | cytosol | 3.6.1.19 | rdgB | -
Nucleoside triphosphate pyrophosphorylase (atp) | ATP + H2O -> AMP + H+ + Diphosphate | cytosol | 3.6.1.19 | rdgB | -

Genes: CGL_RS01710, CGL_RS02805, CGL_RS01650, Cgl0311, Cgl1418, CGL_RS08260, Cgl0095, Cgl1714, Cgl1427, dcd, Cgl0228, gmk, CGL_RS03750, dut, CGL_RS05010, Cgl1003, hpt, tilS, CGL_RS07345, CGL_RS14120, ndk, nadD, rdgB, CGL_RS11270, nrdF, Cgl2530, Cgl0205, CGL_RS04245, pyrH, upp, pyrR, CGL_RS06950, Cgl1178, CGL_RS13915